EC 3.2.1.222: funoran endo-beta-hydrolase

Reaction catalysed:
- Endohydrolysis of beta-(1->4)-linkages between beta-D-galactopyranose-6-sulfate and 3,6-anhydro-alpha-L-galactopyranose units in funoran
Other names: beta-funoranase
Comments:
- The enzyme is an endohydrolase that hydrolyzes the beta(1->4) bond in funoran, a polysaccharide produced by red algae of the genus Gloiopeltis.
- The enzyme from the marine bacterium Wenyingzhuangia aestuarii OF219 acts on agarose with a higher efficiency (cf. EC 3.2.1.81), but binds funoran preferentially.
Class: Hydrolases (EC 3.-.-.-) > Glycosylases (EC 3.2.-.-) > Glycosidases, i.e. enzymes hydrolyzing O- and S-glycosyl compounds (EC 3.2.1.-)

Swiss-Prot proteins (1 in 1 organisms):
- Wenyingzhuangia aestuarii: aga86A (A0A516RTC5)
